MNXR173110: Isocitrate:NAD+ oxidoreductase (decarboxylating)

Reaction: NADH + 2-oxoglutarate + CO2 = D-erythro-isocitrate + NAD(+)
Mass and charge balanced.
Compounds:
- NADH (MNXM10; chebi:57945), C21H27N7O14P2, charge -2, SMILES NC(=O)C1=CN([C@@H]2O[C@H](COP(=O)([O-])OP(=O)([O-])OC[C@H]3O[C@@H](N4C=NC5=C4N=CN=C5N)[C@H](O)[C@@H]3O)[C@@H](O)[C@H]2O)C=CC1
- 2-oxoglutarate (MNXM1368744; chebi:16810), C5H4O5, charge -2, SMILES O=C([O-])CCC(=O)C(=O)[O-]
- CO2 (MNXM13; chebi:16526), CO2, charge 0, SMILES O=C=O
- D-erythro-isocitrate (MNXM3963; chebi:15563), C6H5O7, charge -3, SMILES O=C([O-])C[C@H](C(=O)[O-])[C@H](O)C(=O)[O-]
- NAD(+) (MNXM8; chebi:57540), C21H26N7O14P2, charge -1, SMILES NC(=O)C1=CC=C[N+]([C@@H]2O[C@H](COP(=O)([O-])OP(=O)([O-])OC[C@H]3O[C@@H](N4C=NC5=C4N=CN=C5N)[C@H](O)[C@@H]3O)[C@@H](O)[C@H]2O)=C1
EC numbers: 1.1.1.286 (isocitrate--homoisocitrate dehydrogenase)

The same reaction in each source database:
- ModelSEED rxn15057 (Isocitrate:NAD+ oxidoreductase (decarboxylating); R00709): NAD + D-erythro-Isocitric acid = NADH + CO2 + 2-Oxoglutarate
